A compound

## Properties
  Formula: C12H28N4O
  Exact mass: 244.2263
  Mol weight: 244.38

## Reactions
  this compound + Oxygen + H2O <=> Spermidine + 3-Acetamidopropanal + Hydrogen peroxide (R03899, EC 1.5.3.13, 1.5.3.17)

The compound described above: N1-Acetylspermine
KEGG compound C02567

## Cross-references
  CAS: 25593-72-0
  PubChem: 5564
  ChEBI: 17312
  PDB-CCD: SP5[PDBj]
  NIKKAJI: J402.973I
